A KEGG ortholog group

Name of this ortholog: Rudiviridae glycosyltransferase
KEGG ortholog K27997
